Model showing the possible signaling pathway for -induced plant innate immunity
Nitric Oxide-Mediated Maintenance of Redox Homeostasis Contributes to NPR1-Dependent Plant Innate Immunity Triggered by Lipopolysaccharides. Aizhen Sun, et al. Plant Physiol. 2012 Oct;160(2):1081-1096. PMC3461531, Figure 9

Model showing the possible signaling pathway for -induced plant innate immunity. The extracellular are recognized by a receptor in the plant cell plasma membrane. perceived by receptors result in an increase in cytosolic Ca2+ (; ), which may activate -like enzyme and then lead to an increase of level. NO functions to potentiate cyclic GMP/Ca2+-dependent PR1 gene expression () as well as up-regulation of antioxidant enzyme activity, and/or promote the nuclear translocation of NPR1 to induce PR1 expression (). perception is mechanistically linked to NPR1-dependent defense responses. Induction by results in the accumulation of and the activation of NPR1. Activated NPR1 then translocates into the nucleus, where it may interact with TGA transcription factors, thus leading to the induction of the PR1 gene, and it also activates the expression of CalS1 and CalS12 genes in the formation of callose by interacting with some unknown transcription factors. These directly induced PR1 expression and callose deposition by constitute plant innate immunity, which protects plants against pathogen infection.
